Relations of Homo sapiens glutaryl-CoA(5-) in Recon X, through Pathway Commons
The pairs below are inferred automatically from reactions and complexes. Any citations are for those, not for the pair itself.

glutaryl-CoA(5-) is produced from 2-oxoadipate(2-) [PMID 2188967, 9727038, 11752427, 15946682]; S(8)-glutaryldihydrolipoamide [PMID 9620315]; coenzyme A(4-) [PMID 2188967, 9620315, 9727038, 11752427, 15946682, 16602100]; crotonoyl-CoA(4-) [PMID 3081514]; ubiquinol-10 [PMID 3081514].
glutaryl-CoA(5-) is used to produce coenzyme A(4-) [PMID 16602100]; crotonoyl-CoA(4-) [PMID 3081514, 15274622, 18775954]; ubiquinol-10 [PMID 3081514].
glutaryl-CoA(5-) reacts with (R)-carnitine [PMID 16602100]; FAD; coenzyme Q10 [PMID 3081514].